RAC2 (Rac family small GTPase 2)
Homo sapiens, PhosphoSitePlus regulatory sites

Protein type: G protein; G protein, monomeric; G protein, monomeric, Rho; Motility/polarity/chemotaxis
UniProt: P15153

Modified sites with a known effect (1):
- K123 ubiquitylation: KLDLRDDkDTIEKLK | domain Ras | function: protein degradation; molecular association, regulation; ubiquitination | protein binding: ALDH2 (induced) | note: rs671 mutation had significantly lower efferocytotic ability compared with wild-type, ALDH2 WT  interacted with RAC2 and stabilized it by inhibited K48-linked polyubiquitination at K123. | PMID 35354308
